Type: protein
Organism: Homo sapiens

Targets:
- [this protein] up-regulates ADIPOR1 by binding. PMID 16622416
- [this protein] up-regulates ADIPOR2 by binding. PMID 16622416, PMID 12802337

Regulator: ADIPOQ
Identifier: Q15848
Protein name: Adiponectin